RHEA:77815: (2S)-3-methyl-2-[(E)-{[(2R,3S,4R,5R)-2,3,4,5-tetrahydroxyoxan-2-yl]methylidene}amino]butanoate + H2O + H(+) = 2-dehydro-D-glucose + L-valine

Left side:
- (2S)-3-methyl-2-[(E)-{[(2R,3S,4R,5R)-2,3,4,5-tetrahydroxyoxan-2-yl]methylidene}amino]butanoate: CHEBI:228147; formula C11H18NO7, charge -1; SMILES CC(C)[C@H](/N=C/[C@@]1(O)OC[C@@H](O)[C@@H](O)[C@@H]1O)C(=O)[O-]
- H2O [water]: CHEBI:15377; formula H2O, charge 0; SMILES O
- H(+) [hydron]: CHEBI:15378; formula H, charge 1; SMILES [H+]
Right side:
- 2-dehydro-D-glucose [2-dehydro-D-glucopyranose]: CHEBI:16609; formula C6H10O6, charge 0; SMILES O=C1C(O)O[C@H](CO)[C@@H](O)[C@@H]1O
- L-valine [L-valine zwitterion]: CHEBI:57762; formula C5H11NO2, charge 0; SMILES CC(C)[C@H]([NH3+])C(=O)[O-]
Reaction SMILES (left to right): CC(C)[C@H](/N=C/[C@@]1(O)OC[C@@H](O)[C@@H](O)[C@@H]1O)C(=O)[O-].[H]O[H].[H+]>>O=C1C(O)O[C@H](CO)[C@@H](O)[C@@H]1O.CC(C)[C@H]([NH3+])C(=O)[O-]
Status: approved, chemically balanced.
Cross-references: MetaCyc RXN-22789
Comment: RHEA:77815 part of RHEA:77807 This reaction may occur spontaneously. Published in: Horiuchi, T., Kurokawa, T. and Saito, N. Purification and properties of fructosyl-amino acid oxidase from Corynebacterium sp. 2-4-1. Agr Biol Chem Tokyo 53 (1989) 103–110. DOI: 10.1080/00021369.1989.10869245
Specific form of: an (E)-{[(2R,3S,4R,5R)-2,3,4,5-tetrahydroxyoxan-2-yl]methylidene}amine + H2O + H(+) = an aliphatic amine + 2-dehydro-D-glucose (RHEA:77795)

Literature: PMID:14568004, PMID:12506967
